L-valine biosynthesis in Salmonella typhi

Class: Amino-acid biosynthesis

Sub-pathway: L-valine from pyruvate
Step 2 of 4: Ketol-acid reductoisomerase (NADP(+)), gene ilvC (STY3648), UniProt Q8Z381, EC 1.1.1.86
  (2R)-2,3-dihydroxy-3-methylbutanoate + NADP(+) = (2S)-2-acetolactate + NADPH + H(+) [RHEA:22068]
  (2R,3R)-2,3-dihydroxy-3-methylpentanoate + NADP(+) = (S)-2-ethyl-2-hydroxy-3-oxobutanoate + NADPH + H(+) [RHEA:13493]
  Cofactors: Mg(2+)
  Function: Involved in the biosynthesis of branched-chain amino acids (BCAA). Catalyzes an alkyl-migration followed by a ketol-acid reduction of (S)-2-acetolactate (S2AL) to yield (R)-2,3-dihydroxy-isovalerate. In the isomerase reaction, S2AL is rearranged via a Mg-dependent methyl migration to produce 3-hydroxy-3-methyl-2-ketobutyrate (HMKB). In the reductase reaction, this 2-ketoacid undergoes a metal-dependent reduction by NADPH to yield (R)-2,3-dihydroxy-isovalerate.
  Evidence for the pathway: by sequence model
Step 3 of 4: Dihydroxy-acid dehydratase, gene ilvD (STY3653), UniProt Q8Z377, EC 4.2.1.9
  (2R)-2,3-dihydroxy-3-methylbutanoate => 3-methyl-2-oxobutanoate + H2O [RHEA:24809]
  (2R,3R)-2,3-dihydroxy-3-methylpentanoate => (S)-3-methyl-2-oxopentanoate + H2O [RHEA:27694]
  Cofactors: [2Fe-2S] cluster, Mg(2+)
  Function: Functions in the biosynthesis of branched-chain amino acids. Catalyzes the dehydration of (2R,3R)-2,3-dihydroxy-3-methylpentanoate (2,3-dihydroxy-3-methylvalerate) into 2-oxo-3-methylpentanoate (2-oxo-3-methylvalerate) and of (2R)-2,3-dihydroxy-3-methylbutanoate (2,3-dihydroxyisovalerate) into 2-oxo-3-methylbutanoate (2-oxoisovalerate), the penultimate precursor to L-isoleucine and L-valine, respectively.
  Evidence for the pathway: by sequence model
Step 4 of 4: Branched-chain-amino-acid aminotransferase, gene ilvE (STY3654), UniProt P0A1A6, EC 2.6.1.42
  L-leucine + 2-oxoglutarate = 4-methyl-2-oxopentanoate + L-glutamate [RHEA:18321]
  L-isoleucine + 2-oxoglutarate = (S)-3-methyl-2-oxopentanoate + L-glutamate [RHEA:24801]
  L-valine + 2-oxoglutarate = 3-methyl-2-oxobutanoate + L-glutamate [RHEA:24813]
  Cofactors: pyridoxal 5'-phosphate
  Function: Acts on leucine, isoleucine and valine.
